fgf1a (ZFIN:ZDB-GENE-040426-1729)
GO-CAM causal activity model. Organism: Danio rerio.

Annotated activities:
- fgf1a acts causally upstream of or within hemopoiesis [mutant phenotype: PMID 17219402]